Plant Development and Crop Yield: The Role of Gibberellins
Plant Development and Crop Yield: The Role of Gibberellins. Ricardo Castro-Camba, et al. Plants (Basel). 2022 Oct;11(19):2650. PMC9571322, F2

Schematic representation of the GA-related signaling involved in flowering and the development of the flower tissues. Arrows indicate activation and blunt-end lines indicate repression or inhibition. Orange box represents the GA flowering pathway, the blue box the vernalization flowering pathway, the yellow box the photoperiod flowering pathway and green box the aging flowering pathway. Grey boxes represent meristem identity genes and floral integrator genes. See text for details and references. ABA: abscisic acid, AP1/3: apetala 1/3, BBX24: B-box domain protein 24, CPS: ent-copalyl diphosphate synthase, CO: constans, DAD1: defective anther dehiscence 1, FLC: flowering locus C, FT: flowering locus T, FUL: fruitfull, GA2OX: GA2-oxidase, GA20OX: GA20-oxidase, GAI: gibberellic acid insensitive, JA: jasmonates, JAZ1: jasmonate zim domain, LFY: leafy, MYB: MYB domain protein, MYC2: transcription factor MYC2, NCED: nine-cis-epoxycarotenoid dioxygenase 2, SAUR63: auxin-responsive protein saur63, SAW1: swollen anther wall 1, SEP: sepallata, SLR1: slender rice 1, SPL: squamosa promoter binding protein-like, SOC1: suppressor of overexpression of CO1, SVP: short vegetative phase, TCP15: teosinte branched 1–cycloidea–pcf, TEM: tempranillo, TFL1: terminal flower 1, TPS11/12: terpene synthase 11/12, VRN1-GA: vernalization 1-GA, ZIP: HD-zipper family.

Automatic matches of the figure's words to Homo sapiens gene names (unchecked): CCR1, DAD1
